Organism: Homo sapiens

Subunits:
Apoptosis-inducing factor 1, mitochondrial (AIFM1, UniProt O95831), EC 1.1.1.-. Probable oxidoreductase that acts as a caspase- independent mitochondrial effector of apoptotic cell death. Extramitochondrial AIF induces nuclear chromatin condensation and large scale DNA fragmentation (in vitro). Binds to DNA in a sequence-independent manner
Peptidyl-prolyl cis-trans isomerase A (PPIA, UniProt P62937), EC 5.2.1.8. PPIases accelerate the folding of proteins. It catalyzes the cis-trans isomerization of proline imidic peptide bonds in oligopeptides

Enzyme or complex: AIF-CYPA-DNA complex